7-methylxanthosine ribohydrolase
KEGG reaction R07918

Equation:
7-Methylxanthosine + H2O <=> 7-Methylxanthine + D-Ribose

Compounds:
* H2O (C00001, H2O)
* D-Ribose (C00121, C5H10O5)
* 7-Methylxanthosine (C16352, C11H15N4O6)
* 7-Methylxanthine (C16353, C6H6N4O2)

Substrate-product pairs:
* 7-Methylxanthosine / 7-Methylxanthine (RC00122)
* D-Ribose / 7-Methylxanthosine (RC00318)

Pathways:
* Caffeine metabolism (map00232)
* Metabolic pathways (map01100)
* Biosynthesis of secondary metabolites (map01110)

Enzymes:
* N-methyl nucleosidase (EC 3.2.2.25)

Cross-references:
* RHEA: 10883
